Resolving the equation between mucormycosis and COVID-19 disease
Resolving the equation between mucormycosis and COVID-19 disease. Ritu Pasrija, et al. Mol Biol Rep. 2022;49(4):3349-3356. PMC8782700, F4

Pathway involving IL-6 and insulin resistance. Elevated levels of IL-6 bind to its receptor IL-6R, leading to JAK-STAT pathway involving STAT3 dimerization and enhanced levels of SOCS-3, which tag the IRS-1 protein for ubiquitin-based degradation. This finally results in failure of transport of GLUT-4 carrying vesicles to plasma membrane of cells and suspension of uptake of glucose into cells, leading to high glucose levels in blood
